Organism: not recorded
Copies in the complex: 2

Reactions catalysed:
D-Fructose + Adenosine triphosphate => Fructose 1-phosphate + Adenosine diphosphate

Enzyme or complex: Ketohexokinase (KHK, UniProt E1BQ33)